2,4,5-Trichlorophenoxyacetic acid (cpd04375) in ModelSEED biochemistry

formula C8H4Cl3O3, charge -1, mass 253.0; SMILES O=C([O-])COc1cc(Cl)c(Cl)cc1Cl; InChIKey SMYMJHWAQXWPDB-UHFFFAOYSA-M

Synonyms: 2,4,5-T; 2,4,5-trichloro-phenoxyacetate; 2,4,5-trichloro-phenoxyacetic acid

KEGG C07100; MetaCyc CPD-10896

Consumed in:
- O2 + 2 2,4,5-Trichlorophenoxyacetic acid => 2 Glyoxalate + 2 2,4,5-Trichlorophenol (rxn03718, EC 1.13.99.-)
- NADH + O2 + H+ + 2,4,5-Trichlorophenoxyacetic acid => H2O + NAD + Glyoxalate + 2,4,5-Trichlorophenol (rxn11653, EC 1.14.13.-)